YLR419W (SGD:S000004411)
Organism: Saccharomyces cerevisiae S288C
Type: Gene Ontology causal activity model

Annotated activities:
- YLR419W has mRNA binding [high throughput direct assay: PMID 23222640]
- YLR419W has no recorded biological process [no data found: GO_REF:0000015]
Other statements:
- YLR419W (located in cytoplasm) [high throughput direct assay: PMID 14562095]
- YLR419W (located in mitochondrion) [high throughput direct assay: PMID 16823961]